Tdrd9 (MGI:MGI:1921941)
Organism: Mus musculus
Type: Gene Ontology causal activity model

Annotated activities:
- Tdrd9 acts causally upstream of or within transposable element silencing [PMID 27473657]